Organism: Arabidopsis thaliana
Assembly: Heteroheptamer

Components:
1. LSM4 (Sm-like protein LSM4, UniProt F4K4E3), 1 copy
2. LSM6B (Sm-like protein LSM36B, UniProt O22823), 1 copy
3. LSM2 (Sm-like protein LSM2, UniProt Q1H595), 1 copy
4. LSM8 (Sm-like protein LSM8, UniProt Q8VYI0), 1 copy
5. LSM5 (Sm-like protein LSM5, UniProt Q9FKB0), 1 copy
6. LSM3A (Sm-like protein LSM3A, UniProt Q9LMN4), 1 copy
7. LSM7 (Sm-like protein LSM7, UniProt Q9SI54), 1 copy

Evidence: biological system reconstruction evidence based on inference from background scientific knowledge used in manual assertion (ECO:0005547)
References: PMID 23221597, PMID 23620288, PMID 28482101

Complex: LSM2-8 complex, variant LSM3A-LSM6B
Complex Portal accession: CPX-1352

A ringshaped protein complex that selectively binds to snRNAs and to unspliced transcripts localized within the nucleus. In the U6 snRNP spliceosome machinery stabilises U6 small nuclear RNA (U6 snRNA) to ensure the efficiency and accuracy of constitutive and alternative splicing of selected pre-mRNAs depending on the environmental conditions. Loss of LMS8 leads to a range of severe developmental abnormalities.

Gene Ontology: mRNA splicing, via spliceosome (GO:0000398); Lsm2-8 complex (GO:0120115); nucleus (GO:0005634); U6 snRNA binding (GO:0017070)